Reaction: DNA + ddTTP <-> Diphosphate + DNA (SABIO-RK)

Human immunodeficiency virus: RNA-directed DNA polymerase (EC 2.7.7.49). Source: Nucleotide specificity of HIV-1 reverse transcriptases with amino acid substitutions affecting Ala-114 (PMID 15548134).
  - ddTTP + DNA => Diphosphate + DNA; rate law Michaelis-Menten; recombinant; pH 7, 37 °C; kcat/Km(ddTTP) 9583 M^-1 s^-1, Km(ddTTP) 8.56e-06 ± 1.34e-06 M, kcat 0.082 ± 0.013 s^-1, concentration(unknown compound) 1.5e-09 to 8e-09 M, concentration(ddTTP) 1e-06 to 0.004 M, concentration(DNA) 3e-08 M
  - ddTTP + DNA => DNA + Diphosphate
  - ddTTP + DNA => Diphosphate + DNA
  - DNA + ddTTP => DNA + Diphosphate